a (3E,6E,11E,13S,15R,16R)-5,13,15,16-tetrahydroxy-3,11-di(2-methoxy-2-oxoethylidene)-8,8-dimethyl-9-oxoheptadec-2,6-dienoyl-[BryB polyketide synthase] (cpd48722) in ModelSEED biochemistry

formula C39H62N3O18PR2S, charge 0; SMILES *[NH2+][C@@H](COP(=O)([O-])OCC(C)(C)[C@@H](O)C(=O)NCCC(=O)NCCSC(=O)C/C(=C/C(=O)OC)C[C@H](O)/C=C/C(C)(C)C(=O)C/C(=C/C(=O)OC)C[C@H](O)C[C@@H](O)[C@@H](C)O)C(*)=O

MetaCyc Dibranched-Heptadecenoyl-BryB-PKS

Formed in:
- a (6E,11E,13S,15R,16R)-3-methylacetyl-5,13,15,16-tetrahydroxy-11-(2-methoxy-2-oxoethylidene)-8,8-dimethyl-9-oxoheptadec-2,6-dienoyl-[BryB polyketide synthase] <=> a (3E,6E,11E,13S,15R,16R)-5,13,15,16-tetrahydroxy-3,11-di(2-methoxy-2-oxoethylidene)-8,8-dimethyl-9-oxoheptadec-2,6-dienoyl-[BryB polyketide synthase] (rxn58104)
Consumed in:
- NADPH + 2 H+ + a holo [BryC polyketide synthase] + a (3E,6E,11E,13S,15R,16R)-5,13,15,16-tetrahydroxy-3,11-di(2-methoxy-2-oxoethylidene)-8,8-dimethyl-9-oxoheptadec-2,6-dienoyl-[BryB polyketide synthase] + a malonyl-[BryP acyl-carrier protein] <=> H2O + NADP + CO2 + a holo [BryB polyketide synthase] + a holo [BryP acyl-carrier protein] (rxn57487)